Osbp, Oxysterol binding protein (Drosophila melanogaster)
=========================================================

Lipid-related gene in the LIPID MAPS Proteome Database (LMP009075). Gene ID 42985. UniProt Q9VC05.

Synonyms: CG6708; Dmel\CG6708; osbp; OSBP-Dm
Map Location: 96B10-96B10
Similarity: Belongs to the OSBP family.
Similarity: Contains 1 PH domain.
GO process: Golgi organization (IMP); intracellular protein transport (IMP); lipid transport (IEA); sperm individualization (IMP)
GO component: endoplasmic reticulum (IDA); Golgi apparatus (IDA)
Domains: Oxysterol-binding protein; Oxysterol-binding protein, conserved site; Pleckstrin homology domain; Pleckstrin homology-like domain